Organism: Bacillus cereus (strain B4264)

Sub-pathway: D-ribose 5-phosphate from beta-D-ribopyranose
Step 1 of 2: D-ribose pyranase, gene rbsD (BCB4264_A0698), UniProt B7HBU7, EC 5.4.99.62
  beta-D-ribopyranose = beta-D-ribofuranose [RHEA:25432]
  Location: Cytoplasm
  Evidence for the pathway: by sequence model

Pathway: D-ribose degradation (carbohydrate metabolism) in Bacillus cereus (strain B4264).
